Homovanillic Acid
Mus musculus, Comparative Toxicogenomics Database, MeSH D006719

Interactions in context:
- AQP9 gene mutant form inhibits the reaction [1-Methyl-4-phenylpyridinium results in decreased abundance of Homovanillic Acid] (PMID 29566083)
- NOS1 protein affects the reaction [Methamphetamine results in decreased abundance of Homovanillic Acid] (PMID 11085313)
- NR3C1 protein results in increased abundance of Homovanillic Acid (PMID 11226678)
- [PARP1 protein results in increased susceptibility to 1-Methyl-4-phenyl-1,2,3,6-tetrahydropyridine] which results in increased abundance of Homovanillic Acid (PMID 10318960)
- TFAM gene mutant form results in decreased abundance of Homovanillic Acid (PMID 28595911)

Effects on cell and tissue processes:
- [[1-Methyl-4-phenyl-1,2,3,6-tetrahydropyridine affects dopamine metabolic process] which results in decreased abundance of Dopamine metabolite] which results in decreased abundance of Homovanillic Acid, in Corpus Striatum (PMID 33359019)
- [1-Methyl-4-phenyl-1,2,3,6-tetrahydropyridine affects dopamine metabolic process] which results in decreased abundance of Homovanillic Acid, in Corpus Striatum (PMID 33359019)
- [1-Methyl-4-phenyl-1,2,3,6-tetrahydropyridine affects dopamine metabolic process] which results in decreased abundance of Homovanillic Acid, in Substantia Nigra (PMID 38016618)
- [[1-Methyl-4-phenyl-1,2,3,6-tetrahydropyridine co-treated with Probenecid] affects dopamine metabolic process] which results in decreased abundance of Homovanillic Acid, in Corpus Striatum (PMID 28807673)
- [1-Methyl-4-phenyl-1,2,3,6-tetrahydropyridine results in increased dopamine metabolic process] which results in decreased abundance of Homovanillic Acid, in Corpus Striatum (PMID 23943375)
- [1-Methyl-4-phenyl-1,2,3,6-tetrahydropyridine results in increased dopamine metabolic process] which results in decreased abundance of Homovanillic Acid, in Substantia Nigra (PMID 24103762)
- [1-Methyl-4-phenylpyridinium affects dopamine metabolic process] which results in decreased abundance of Homovanillic Acid, in Substantia Nigra (PMID 29566083)
- baicalein inhibits the reaction [[Rotenone results in decreased dopamine metabolic process] which results in decreased abundance of Homovanillic Acid], in Corpus Striatum (PMID 27425033)
- baicalin inhibits the reaction [[1-Methyl-4-phenyl-1,2,3,6-tetrahydropyridine affects dopamine metabolic process] which results in decreased abundance of Homovanillic Acid], in Substantia Nigra (PMID 38016618)
- geraniol inhibits the reaction [[1-Methyl-4-phenyl-1,2,3,6-tetrahydropyridine results in increased dopamine metabolic process] which results in decreased abundance of Homovanillic Acid], in Corpus Striatum (PMID 23943375)
- geraniol inhibits the reaction [[1-Methyl-4-phenyl-1,2,3,6-tetrahydropyridine results in increased dopamine metabolic process] which results in decreased abundance of Homovanillic Acid], in Substantia Nigra (PMID 24103762)
- [Rotenone results in decreased dopamine metabolic process] which results in decreased abundance of Homovanillic Acid, in Corpus Striatum (PMID 27425033)
- [SLC18A2 protein affects dopamine metabolic process] which results in decreased abundance of Homovanillic Acid, in Corpus Striatum (PMID 23287494)
- [[Vehicle Emissions results in increased abundance of Particulate Matter] which affects neurotransmitter metabolic process] which results in decreased abundance of Homovanillic Acid, in Frontal Lobe (PMID 38056096)
- [1-Methyl-4-phenylpyridinium results in decreased positive regulation of catecholamine secretion] which results in decreased secretion of Homovanillic Acid, in Dopaminergic Neurons, Hybrid Cells (PMID 26056851)
- [Methylmercury Compounds results in decreased positive regulation of catecholamine secretion] which results in decreased secretion of Homovanillic Acid, in Dopaminergic Neurons, Hybrid Cells (PMID 26056851)
- [Methamphetamine results in decreased positive regulation of dopamine metabolic process] which results in decreased abundance of Homovanillic Acid, in Frontal Lobe (PMID 24072398)
- [Methamphetamine results in decreased positive regulation of dopamine metabolic process] which results in decreased abundance of Homovanillic Acid, in Corpus Striatum (PMID 24072398)
- [Methamphetamine results in increased positive regulation of dopamine metabolic process] which results in decreased abundance of Homovanillic Acid, in Corpus Striatum (PMID 26283213)
- [Dietary Fats affects regulation of cellular amino acid metabolic process] which results in increased abundance of Homovanillic Acid, in Colon, Epithelium (PMID 29346762)
